Possible Homo sapiens genes, matched automatically to the figure's text: TAM, VCAM1, ICAM1

Caption: Hypoxia inducible factor (HIF) and vascular endothelial growth factor (VEGF) link the angiogenesis signaling pathways. Low oxygen tension (hypoxia) results in constitutive activation of the HIF pathway and VEGF. The tumor hypoxic environment leads to an immunosuppressive tumor microenvironment by inducing regulatory T cells (Tregs), myeloid-derived suppressor cells (MDSCs), and M2 tumor-associated macrophages (TAMs). Antiangiogenic therapy results in blood vessel regression by suppression of neovascularization, leading to tumor starvation and tumors falling into dormant states. CAFs, cancer-associated fibroblasts; iDCs, immature dendritic cells; mDCs, mature dendritic cells; ICAM-1, intercellular adhesion molecule 1; VCAM-1, vascular cell adhesion molecule 1.
Paper: Tumor Neovascularization and Developments in Therapeutics. Yuki Katayama, et al. Cancers (Basel). 2019 Mar;11(3):316. PMC6468754, F1
Pathway figure: Hypoxia inducible factor (HIF) and vascular endothelial growth factor (VEGF) link the angiogenesis signaling pathways
